Thiamine metabolism in Corynebacterium striatum
Subsystem of iCstr1054FB23 (BioModels MODEL2304270001), a genome-scale metabolic model of Corynebacterium striatum. It holds 4 reactions and 5 genes.

reaction | equation | compartment | EC | gene rule | PMID
1-deoxy-D-xylulose 5-phosphate synthase | Glyceraldehyde 3-phosphate + H+ + Pyruvate => CO2 + 1-deoxy-D-xylulose 5-phosphate | default | 2.2.1.7 | I6I11_03350 | -
Thiamine-phosphate diphosphorylase | 2-Methyl-4-amino-5-hydroxymethylpyrimidine diphosphate + 4-Methyl-5-(2-phosphoethyl)-thiazole => Diphosphate + Thiamin monophosphate | default | 2.5.1.3 | I6I11_04215 | -
Thiamine-phosphate kinase | ATP + Thiamin monophosphate => ADP + Thiamine diphosphate | default | 2.7.4.16 | I6I11_02000 | -
Thiamin pyrophosphatase | H2O + Thiamine diphosphate => H+ + Phosphate + Thiamin monophosphate | default | 3.6.1.-, 3.6.1.15 | I6I11_09075 or I6I11_06310 | -